A compound

## Properties
- Formula: C19H24O6
- Exact mass: 348.1573
- Mol weight: 348.3903

## Reactions
- Gibberellin A20 + 2-Oxoglutarate + Oxygen <=> this compound + Succinate + CO2 (R03809, EC 1.14.11.13)
- this compound <=> Gibberellin A29-catabolite (R06344, EC 1.14.11.13)

## Pathways
- Diterpenoid biosynthesis (map00904)

## Classification
- Lipids > PR  Prenol lipids > PR01 Isoprenoids > PR0104 C20 isoprenoids (diterpenes) > PR010417 Gibberellins
- Phytochemical compounds > Terpenoids > Diterpenoids (C20) > Gibberellins

This compound is Gibberellin A29.
KEGG compound C06096

## Cross-references
- PubChem: 8362
- ChEBI: 28040
- LIPIDMAPS: LMPR0104170036
- KNApSAcK: C00000029
- 3DMET: B05162
- NIKKAJI: J4.759G
